# Anthocyanidin with a 3-hydroxy group
KEGG compound C21381

[Properties]
* Formula: C15H11O2
* Exact mass: 223.0759
* Mol weight: 223.25

[Reactions]
* (2R,3R)-Flavan-3-ol + 2 NAD+ <=> Anthocyanidin with a 3-hydroxy group + 2 NADH + H+ (R07351, EC 1.3.1.77)
* (2R,3R)-Flavan-3-ol + 2 NADP+ <=> Anthocyanidin with a 3-hydroxy group + 2 NADPH + H+ (R07352, EC 1.3.1.77)
* (2S,3R)-Flavan-3-ol + 2 NADP+ <=> Anthocyanidin with a 3-hydroxy group + 2 NADPH + H+ (R11426, EC 1.3.1.112)
* (2S,3S)-Flavan-3-ol + 2 NADP+ <=> Anthocyanidin with a 3-hydroxy group + 2 NADPH + H+ (R11427, EC 1.3.1.112)
* (4S)- 2,3-Dehydroflavan-3,4-diol + H+ <=> Anthocyanidin with a 3-hydroxy group + H2O (R11992, EC 1.14.20.4)
* (2R,3S,4S)-Leucoanthocyanidin + 2-Oxoglutarate + Oxygen + H+ <=> Anthocyanidin with a 3-hydroxy group + Succinate + CO2 + 2 H2O (R11993, EC 1.14.20.4)

[Comment]
* Generic compound in reaction hierarchy

[Cross-references]
* PubChem: 319902611
